EC 3.5.5.5: Arylacetonitrilase (BRENDA) (part 2 of 4)
Reaction: 4-Chlorophenylacetonitrile + 2 H2O = 4-chlorophenylacetate + NH3
Variants in Pseudomonas fluorescens: Y54I (inactive) [Baum 2012]; Y54K (inactive) [Baum 2012]; Y54L (mutant with significantly reduced activity compared to the wild type enzyme) [Baum 2012]; Y54M (the mutant shows wild type activity but forms significantly decreased relative amounts of atrolactamide from 2-hydroxy-2-phenylpropionitrile) [Baum 2012]; Y54R (inactive) [Baum 2012]; E137A (the mutant demonstrates less than 1% of the wild type activity but is still enzymatically competent to convert mandelonitrile to mandelic acid and mandeloamide) [Sosedov 2015]; A165F (decreased degree of amide formation compared to the wild type enzyme and forms about 3% phenylglycine amide from (R,S)-phenylglycinonitrile. In contrast to the wild-type enzyme, the variant almost exclusively forms (R)-phenylglycine. This point mutation results in an almost complete stereoinversion of the reaction) [Eppinger 2019]; W188K (the mutant enzyme produces almost exclusively phenylglycine amide from (R,S)-phenylglycinonitrile. In comparison to the wild type, there is an increase in the ee-value of the formed (S)-phenylglycine amide) [Eppinger 2019]; Y141A (the mutant enzyme is still active and converted the aliphatic (valeronitrile) and the aromatic substrate (2-phenylpropionitrile) with similar relative activities as the wild-type enzyme) [Brunner 2018]; Y141W (the mutant enzyme converts valeronitrile with a much higher relative activity than 2-phenylpropionitrile) [Brunner 2018]
Subunits in Pseudomonas fluorescens: trimer (1 * 57000 + 1 * 40000 + 1 * 38000, SDS-PAGE) [Layh 1998]; x * 37700, calculated [Kiziak 2005]
Molecular weight in Pseudomonas fluorescens: 13000 Da (gel filtration) [Layh 1998]; 38000 Da (1 * 57000 + 1 * 40000 + 1 * 38000, SDS-PAGE) [Layh 1998]; 40000 Da (1 * 57000 + 1 * 40000 + 1 * 38000, SDS-PAGE) [Layh 1998]; 57000 Da (1 * 57000 + 1 * 40000 + 1 * 38000, SDS-PAGE) [Layh 1998]; 37700 Da (x * 37700, calculated) [Kiziak 2005]
pH optimum in Pseudomonas fluorescens: 9 [Layh 1998]; 6.5 [Kiziak 2005]; 4.5 (assay at) [Baum 2012]; 7 [Baum 2012]
pH range in Pseudomonas fluorescens: 3-7 [Rustler 2008a]
Temperature optimum in Pseudomonas fluorescens: 55 °C [Layh 1998]; 50 °C [Kiziak 2005]; 30 °C (assay at) [Baum 2012]
pH stability in Pseudomonas fluorescens: 2 (no activity at pH 2) [Rustler 2008a]
Thermal stability in Pseudomonas fluorescens: 65 °C (complete loss of activity) [Kiziak 2005]
Stability in Pseudomonas fluorescens: significant stabilization by addition of 1 M ammonium sulfate [Kiziak 2005]; immobilisation on poly(ethyleneimine/polyaldehyde)dextran stabilizes [Mateo 2006a]
Storage in Pseudomonas fluorescens: -20°C, pH 7.5, 14 days, 90% loss of activity, addition of 1 M ammonium sulfate almost completely stabilizes [Kiziak 2005]; 8°C, pH 7.5, 14 days, 75% loss of activity, addition of 1 M ammonium sulfate almost completely stabilizes [Kiziak 2005]
Oxidation stability in Pseudomonas fluorescens: under argon stable for more than 40 h, in oxygen atmosphere 50% loss of activity after 40 h [Mateo 2006a]
Cloning in Pseudomonas fluorescens: expressed in Pichia pastoris [Rustler 2008a]; expressed in Escherichia coli strain JM109 [Kiziak 2007]; expressed in Escherichia coli JM109 cells [Kiziak 2009, Sosedov 2015]; expression in Escherichia coli JM 109, simultanuously with cassava (Manihot esculenta) oxynitrilase [Sosedov 2009]; expression under the control of a rhamnose-inducible promoter in Escherichia coli strain JM109 [Baum 2012]; expression in Escherichia coli [Eppinger 2019]
Purification in Pseudomonas fluorescens: partial, 259fold [Layh 1998]
Application in Pseudomonas fluorescens: synthesis (recombinant cells expressing the enzyme are promising catalysts for the synthesis of stable chiral quaternary carbon centers from ketones) [Baum 2012]
Names used in Pseudomonas fluorescens: nitrilase [Layh 1998]; NitP [Kiziak 2009]; Arylacetonitrilase [Baum 2012, Sosedov 2015]; NitA [Sosedov 2015, Eppinger 2019, Brunner 2018]

Protein in Pseudomonas putida: studied in [Banerjee 2006]; B0LAW4 [Banerjee 2008]
Natural substrates and products in Pseudomonas putida: mandelonitrile + 2 H2O -> (R)-mandelic acid + NH3 (racemic, enzyme hydrolizes the cyanide functionality to the corresponding carboxylic acid under ambient conditions) [Banerjee 2008]
Substrates and products in Pseudomonas putida: 2-chlorophenyl acetonitrile + H2O => 2-chlorobenzoic acid + NH3 (76.1% of the activity with mandelonitrile) [Banerjee 2006]; 2-methoxyphenyl acetonitrile + H2O => 2-methoxybenzoic acid + NH3 (44.5% of the activity with mandelonitrile) [Banerjee 2006]; 2-thiophene acetonitrile + H2O => thiophene-2-carboxylic acid + NH3 (137% of the activity with mandelonitrile) [Banerjee 2006]; 4-aminophenyl acetonitrile + H2O => 4-aminobenzoic acid + NH3 (502.3% of the activity with mandelonitrile) [Banerjee 2006]; 4-chlorophenyl acetonitrile + H2O => 4-chlorobenzoic acid + NH3 (360.3% of the activity with mandelonitrile) [Banerjee 2006]; 4-hydroxy benzonitrile + H2O => 4-hydroxybenzoate + NH3 (23.1% of the activity with mandelonitrile) [Banerjee 2006]; 4-hydroxyphenyl acetonitrile + H2O => 4-hydroxybenzoic acid + NH3 (435% of the activity with mandelonitrile) [Banerjee 2006]; adiponitrile + H2O => adipic acid + NH3 (17.2% of the activity with mandelonitrile) [Banerjee 2006]; cyclohexane carbonitrile + H2O => cyclohexlycarboxylic acid + NH3 (12.5% of the activity with mandelonitrile) [Banerjee 2006]; hex-5-enenitrile + H2O => hex-5-enoic acid + NH3 (7.9% of the activity with mandelonitrile) [Banerjee 2006]; indole 3-acetonitrile + H2O => (indol-3-yl)acetic acid + NH3 (319.9% of the activity with mandelonitrile) [Banerjee 2006]; isovaleronitrile + H2O => isovaleric acid + NH3 (11.4% of the activity with mandelonitrile) [Banerjee 2006]; mandelonitrile + 2 H2O => (R)-mandelic acid + NH3 (product: 99.9% enantiomeric excess for (R)-isomer) [Banerjee 2006]; phenoxy acetonitrile + H2O => phenoxyacetate + NH3 (232.6% of the activity with mandelonitrile) [Banerjee 2006]; phenyl acetonitrile + H2O => benzoic acid + NH3 (342.3% of the activity with mandelonitrile) [Banerjee 2006]; phenyl glycinenitrile + H2O => phenylalanine + NH3 (192.5% of the activity with mandelonitrile) [Banerjee 2006]; phenyl thioacetonitrile + H2O => thiophenylacetate + NH3 (187.7% of the activity with mandelonitrile) [Banerjee 2006]; phenylacetonitrile + 2 H2O => phenylacetate + NH3 [Banerjee 2006]
Inhibitors (-) in Pseudomonas putida: Ag+ [Banerjee 2006]; Co2+ [Banerjee 2006]; Cu2+ [Banerjee 2006]; Fe2+ [Banerjee 2006]; Hg2+ [Banerjee 2006]; Ni2+ [Banerjee 2006]; Zn2+ [Banerjee 2006]
KM in Pseudomonas putida: 3.61 mM for phenyl acetonitrile (35°C, pH 7.5) [Banerjee 2006]; 5.31 mM for indole 3-acetonitrile (35°C, pH 7.5) [Banerjee 2006]; 13.4 mM for mandelonitrile (35°C, pH 7.5) [Banerjee 2006]
kcat in Pseudomonas putida: 1.1 s-1 for phenyl acetonitrile (35°C, pH 7.5) [Banerjee 2006]; 11.8 s-1 for mandelonitrile (35°C, pH 7.5) [Banerjee 2006]; 13.4 s-1 for indole 3-acetonitrile (35°C, pH 7.5) [Banerjee 2006]; 18.85 s-1 for phenyl acetonitrile (35°C, pH 7.5) [Banerjee 2006]
Specific activity in Pseudomonas putida: 3.26 µmol/min/mg (35°C, pH 7.5) [Banerjee 2006]; 0.44 µmol/min/mg (pH 8.0, in supernatant of the recombinant Escherichia coli cells, activity is highest after 6 hours of cultivation) [Banerjee 2008]; 1.26 µmol/min/mg (pH 7.5, activity in enzyme preparation after purification, activity of the purified His-tagged protein was 28fold higher than the activity of the wild-type nitrilase) [Banerjee 2008]; 15.14 µmol/min/mg (initial pH value 8.5) [Banerjee 2008]; 15.39 µmol/min/mg (initial pH value 6.5) [Banerjee 2008]; 16.03 µmol/min/mg (controlled pH value 6.5) [Banerjee 2008]; 16.27 µmol/min/mg (controlled pH value 8.5) [Banerjee 2008]; 18.05 µmol/min/mg (controlled pH value 7.5) [Banerjee 2008]; 18.92 µmol/min/mg (initial pH value 7.5) [Banerjee 2008]; 21.7 µmol/min/mg (Effect of IPG as inducer on the growth and enzyme production by Escherichia coli in a stirred tank reactor) [Banerjee 2008]; 22.8 µmol/min/mg (Effect of lactose as inducer on the growth and enzyme production by Escherichia coli in a stirred tank reactor) [Banerjee 2008]
Subunits in Pseudomonas putida: decamer (9 or 10 * 43000, SDS-PAGE) [Banerjee 2006]; nonamer (9 or 10 * 43000, SDS-PAGE) [Banerjee 2006]
Molecular weight in Pseudomonas putida: 43000 Da (9 or 10 * 43000, SDS-PAGE) [Banerjee 2006]; 412000 Da (gel filtration) [Banerjee 2006]; 45000 Da (determined by polyacrylamide gelelectrophorese) [Banerjee 2008]
pH optimum in Pseudomonas putida: 7 [Banerjee 2006]; 7.5 (in fermentation) [Banerjee 2008]
Temperature optimum in Pseudomonas putida: 40 °C [Banerjee 2006]; 37 °C (assay at) [Banerjee 2008]
Temperature range in Pseudomonas putida: 20 °C (21% of maximum activity) [Banerjee 2006]; 70 °C (11% of maximum activity) [Banerjee 2006]
pH stability in Pseudomonas putida: 6.5 (half-life 36 min) [Banerjee 2006]; 7 (half-life 110 min) [Banerjee 2006]; 7.5 (half-life 87 min) [Banerjee 2006]; 8 (half-life 53 min) [Banerjee 2006]
Thermal stability in Pseudomonas putida: 30 °C (6 h, 87% residual activity) [Banerjee 2006]; 40 °C (half-life 76 min) [Banerjee 2006]; 50 °C (half-life 9 min) [Banerjee 2006]
Storage in Pseudomonas putida: -80°C, 0.01 M phosphate, pH 7.5, 1 mM dithiothreitol, 20% glycerol, stable [Banerjee 2006]; 4°C, 0.01 M phosphate, pH 7.5, 1 mM dithiothreitol, rapid loss of activity, presence of 20% glycerol stabilizes [Banerjee 2006]
Organic solvents in Pseudomonas putida: dimethyl sulfoxide (2.5 or 5%, up to 20% increase in activity, decrease above) [Banerjee 2006]; Ethanol (5%, 63% enhancement in activity probably due to increased availibaility of substrate. Above 10% ethanol, significant decrease in activity) [Banerjee 2006]; Methanol (5%, 78% enhancement in activity probably due to increased availibaility of substrate. Above 10% methanol, significant decrease in activity) [Banerjee 2006]
Cloning in Pseudomonas putida: The nitrilase gene from Pseudomonas putida is cloned in plasmid pET 21b(+) and over-expressed as histidine-tagged protein in Escherichia coli strain BL21 (DE3) [Banerjee 2008]
Purification in Pseudomonas putida: cells of bacteria culture are disrupted and centrifugation and the enzyme in the soluble fraction is purified using Ni-NTA affinity chromatography [Banerjee 2008]
Application in Pseudomonas putida: biotechnology (preparation of optically pure carboxylic acids) [Banerjee 2008]
Names used in Pseudomonas putida: enantioselective arylacetonitrilase [Banerjee 2008]; nitrilase [Banerjee 2008]

Protein in Luminiphilus syltensis: studied in [Sun 2015a]
Substrates and products in Luminiphilus syltensis: (2-bromophenyl)(hydroxy)acetonitrile + H2O -> (2R)-(2-bromophenyl)(hydroxy)acetic acid + NH3 (74% activity compared to phenylacetonitrile) [Sun 2015a]; (2-fluorophenyl)(hydroxy)acetonitrile + H2O -> (2R)-(2-fluorophenyl)(hydroxy)acetic acid + NH3 (439% activity compared to phenylacetonitrile) [Sun 2015a]; (3-bromophenyl)(hydroxy)acetonitrile + H2O -> (2R)-(3-bromophenyl)(hydroxy)acetic acid + NH3 (706% activity compared to phenylacetonitrile) [Sun 2015a]; (3-chlorophenyl)(hydroxy)acetonitrile + H2O -> (2R)-(3-chlorophenyl)(hydroxy)acetic acid + NH3 (810% activity compared to phenylacetonitrile) [Sun 2015a]; (3-fluorophenyl)(hydroxy)acetonitrile + H2O -> (2R)-(3-fluorophenyl)(hydroxy)acetic acid + NH3 (454% activity compared to phenylacetonitrile) [Sun 2015a]; (4-bromophenyl)(hydroxy)acetonitrile + H2O -> (2R)-(4-bromophenyl)(hydroxy)acetic acid + NH3 (680% activity compared to phenylacetonitrile) [Sun 2015a]; (4-chlorophenyl)(hydroxy)acetonitrile + H2O -> (2R)-(4-chlorophenyl)(hydroxy)acetic acid + NH3 (1083% activity compared to phenylacetonitrile) [Sun 2015a]; (4-fluorophenyl)(hydroxy)acetonitrile + H2O -> (2R)-(4-fluorophenyl)(hydroxy)acetic acid + NH3 (891% activity compared to phenylacetonitrile) [Sun 2015a]; 1,2-phenylenediacetonitrile + H2O -> 1,2-phenylenediacetic acid + NH3 (1.87% activity compared to phenylacetonitrile) [Sun 2015a]; 2-chloromandelonitrile + H2O -> (R)-2-chloromandelic acid + NH3 (33.75% activity compared to phenylacetonitrile; product: enantioselectivity ee 98.2%) [Sun 2015a]; 2-cyanopyridine + 2 H2O -> pyridine 2-carboxylic acid + NH3 (101% activity compared to phenylacetonitrile) [Sun 2015a]; 2-methylglutaronitrile + 4 H2O -> 2-methylglutaric acid + 2 NH3 (0.12% activity compared to phenylacetonitrile) [Sun 2015a]; 2-phenylbutyronitrile + H2O -> 2-phenylbutyric acid + NH3 (0.2% activity compared to phenylacetonitrile) [Sun 2015a]; 3-cyanopyridine + 2 H2O -> pyridine 3-carboxylic acid + NH3 (43.2% activity compared to phenylacetonitrile) [Sun 2015a]; 3-hydroxyglutaronitrile + 4 H2O -> 3-hydroxyglutaric acid + 2 NH3 (0.12% activity compared to phenylacetonitrile) [Sun 2015a]; 3-hydroxyphenylpropionitrile + H2O -> 3-hydroxyphenylpropionic acid + NH3 (0.12% activity compared to phenylacetonitrile) [Sun 2015a]; 3-hydroxypropionitrile + H2O -> 3-hydroxypropionic acid + NH3 (0.07% activity compared to phenylacetonitrile) [Sun 2015a]; 4-chlorobutyronitrile + H2O -> 4-chlorobutyric acid + NH3 (0.06% activity compared to phenylacetonitrile) [Sun 2015a]
Substrates and products in Luminiphilus syltensis: 4-cyanopyridine + 2 H2O -> pyridine 4-carboxylic acid + NH3 (142% activity compared to phenylacetonitrile) [Sun 2015a]; acrylonitrile + H2O -> acrylic acid + NH3 (0.05% activity compared to phenylacetonitrile) [Sun 2015a]; alpha-methylphenylacetonitrile + H2O -> alpha-methylphenylacetic acid + NH3 (0.14% activity compared to phenylacetonitrile) [Sun 2015a]; benzonitrile + 2 H2O -> benzoic acid + NH3 (21% activity compared to phenylacetonitrile) [Sun 2015a]; cinnamonitrile + H2O -> cinnamic acid + NH3 (0.07% activity compared to phenylacetonitrile) [Sun 2015a]; dodecanenitrile + H2O -> dodecanoic acid + NH3 (0.04% activity compared to phenylacetonitrile) [Sun 2015a]; fumaronitrile + H2O -> fumaric acid + NH3 (0.72% activity compared to phenylacetonitrile) [Sun 2015a]; glycolonitrile + H2O -> glycolic acid + NH3 (0.08% activity compared to phenylacetonitrile) [Sun 2015a]; hydroxy(2-methoxyphenyl)acetonitrile + H2O -> (2R)-hydroxy(2-methoxyphenyl)acetic acid + NH3 (178% activity compared to phenylacetonitrile) [Sun 2015a]; hydroxy(2-methylphenyl)acetonitrile + H2O -> (2R)-hydroxy(2-methylphenyl)acetic acid + NH3 (194% activity compared to phenylacetonitrile) [Sun 2015a]; hydroxy(phenyl)acetonitrile + H2O -> (2R)-hydroxy(phenyl)acetic acid + NH3 (404% activity compared to phenylacetonitrile) [Sun 2015a]; iminodiacetonitrile + 2 H2O -> iminodiacetic acid + 2 NH3 (0.05% activity compared to phenylacetonitrile) [Sun 2015a]; indole-3-acetonitrile + H2O -> indole-3-acetic acid + NH3 (35% activity compared to phenylacetonitrile) [Sun 2015a]; malononitrile + H2O -> malonic acid + NH3 (3.7% activity compared to phenylacetonitrile) [Sun 2015a]; mandelonitrile + 2 H2O -> mandelic acid + NH3 (best substrate, 164% activity compared to phenylacetonitrile) [Sun 2015a]; octanedinitrile + H2O -> ? + NH3 (0.14% activity compared to phenylacetonitrile) [Sun 2015a]; succinonitrile + H2O -> succinic acid + NH3 (0.12% activity compared to phenylacetonitrile) [Sun 2015a]; valeronitrile + H2O -> valeric acid + NH3 (0.08% activity compared to phenylacetonitrile) [Sun 2015a]
KM in Luminiphilus syltensis: 0.38 mM for 2-chloromandelonitrile (at pH 7.0 and 30°C) [Sun 2015a]
Subunits in Luminiphilus syltensis: x * 43000, SDS-PAGE [Sun 2015a]
Molecular weight in Luminiphilus syltensis: 43000 Da (x * 43000, SDS-PAGE) [Sun 2015a]
pH optimum in Luminiphilus syltensis: 7 [Sun 2015a]
Temperature optimum in Luminiphilus syltensis: 40 °C [Sun 2015a]
Temperature range in Luminiphilus syltensis: 30-45 °C (more than half maximal activity at 30 and 45°C) [Sun 2015a]
Thermal stability in Luminiphilus syltensis: 50 °C (the enzyme retains 50% of its initial activity after incubation at 50°C for 30 min) [Sun 2015a]
Cloning in Luminiphilus syltensis: expressed in Escherichia coli BL21(DE3) cells [Sun 2015a]
Purification in Luminiphilus syltensis: Ni-NTA column chromatography [Sun 2015a]
Names used in Luminiphilus syltensis: arylacetonitrile-specific nitrilase [Sun 2015a]; GPnor51 [Sun 2015a]

Protein in Pseudomonas psychrotolerans: studied in [Sun 2015b, Sun 2016]
Substrates and products in Pseudomonas psychrotolerans: (R,S)-mandelonitrile + 2 H2O -> (S)-mandelic acid + NH3 (the enzyme hydrolyzes racemic mandelonitrile to (S)-mandelic acid with an enantiomeric excess value of 52.7%) [Sun 2015b]; (R,S)-mandelonitrile + 2 H2O -> (S)-mandelic acid + NH3 (the enzyme hydrolyzes racemic mandelonitrile to (S)-mandelic acid with an enantiomeric excess value of 52.7%. No byproduct is observed) [Sun 2016]; 1,2-phenylenediacetonitrile + H2O -> 1,2-phenylenediacetic acid + NH3 (activity is 4.2% compared to activity with mandelonitrile) [Sun 2016]; 2-chloromandelonitrile + H2O -> 2-chloromandelic acid + NH3 (activity is 20% compared to activity with mandelonitrile) [Sun 2016]; 2-cyanopyridine + 2 H2O -> pyridine 2-carboxylic acid + NH3 (activity is 28% compared to activity with mandelonitrile) [Sun 2016]; 2-methylglutaronitrile + H2O -> 2-methylglutarate + NH3 (activity is 9.6% compared to activity with mandelonitrile) [Sun 2016]; 3-cyanopyridine + H2O -> pyridine 3-carboxylic acid + NH3 (activity is 29% compared to activity with mandelonitrile) [Sun 2016]; 3-hydroxyphenylpropionitrile + H2O -> 3-hydroxyphenylpropionic acid + NH3 (activity is 49% compared to activity with mandelonitrile) [Sun 2016]; alpha-methylphenylacetonitrile + H2O -> alpha-methylphenylacetic acid + NH3 (activity is 88% compared to activity with mandelonitrile) [Sun 2016]; benzonitrile + 2 H2O -> benzoate + NH3 (activity is 64% compared to activity with mandelonitrile) [Sun 2016]; activity of less than 1% compared to the activity with madelonitrile: fumaronitrile, 3-hydroxyglutaronitrile, succinonitrile, 3-hydroxypropionitrile. The enzyme hydrolyzes nitriles with diverse structures. Arylacetonitriles are the optimal substrates [Sun 2016]; phenylacetonitrile + 2 H2O -> phenylacetate + NH3 (activity is 404% compared to activity with mandelonitrile) [Sun 2016]
Variants in Pseudomonas psychrotolerans: A136Y (mutant enzyme shows reversed selectivity and preferentially produces (R)-mandelic acid with an enantiomeric excess values of 66.7%) [Sun 2015b]; A136Y/I168Y (mutant enzyme produces (R)-mandelic acid with an enantiomeric excess value of 89.7%, an R-enantioselectivity higher than that obtained with the single mutations A136Y and I168Y) [Sun 2015b]; A136Y/I168Y/M113G (mutant enzyme with R-selectivity, 90.9% enantiomeric excess) [Sun 2015b]; I168Y (mutant enzyme shows reversed selectivity and preferentially produces (R)-mandelic acid with an enantiomeric excess values of 74.3%) [Sun 2015b]; M113C (mutation enhances the S-enantioselectivity of the enzyme toward mandelonitrile) [Sun 2015b]; M113G/A136Y/I168Y (R-selectivity toward mandelonitrile with 90.1% enantiomeric excess) [Sun 2015b]; M113L/R128H (S-selectivity toward mandelonitrile with 91.1% enantiomeric excess) [Sun 2015b]; M113Q (mutation enhances the S-enantioselectivity of the enzyme toward mandelonitrile) [Sun 2015b]; R128E (mutant displays no activity toward mandelonitrile) [Sun 2015b]; R128H (mutation enhances the S-enantioselectivity of the enzyme toward mandelonitrile) [Sun 2015b]; R128K (mutant demonstrates low enantioselectivity (44.9% enantiomeric excess) as compared with the wild-type enzyme (52.7% enantiomeric excess)) [Sun 2015b]
Subunits in Pseudomonas psychrotolerans: x * 37000, SDS-PAGE [Sun 2016]
Molecular weight in Pseudomonas psychrotolerans: 37000 Da (SDS-PAGE) [Sun 2016]
pH optimum in Pseudomonas psychrotolerans: 7 (assay at) [Sun 2015b]; 8 [Sun 2016]
pH range in Pseudomonas psychrotolerans: 6.5-10 (pH 6.5: about 65% of maximal activity, pH 10.0: about 70% of maximal activity) [Sun 2016]
Temperature optimum in Pseudomonas psychrotolerans: 30 °C (assay at) [Sun 2015b]; 30 °C [Sun 2016]
Temperature range in Pseudomonas psychrotolerans: 25-60 °C (25°C: about 85% of maximal activity, 60°C: about 80% of maximal activity) [Sun 2016]
pH stability in Pseudomonas psychrotolerans: 7.6 (35 h, about 50% loss of activity) [Sun 2016]; 8 (12 h, about 50% loss of activity) [Sun 2016]; 8.6 (3 h, about 50% loss of activity) [Sun 2016]
Thermal stability in Pseudomonas psychrotolerans: 20 °C (40 h, about 50% loss of activity) [Sun 2016]; 30 °C (10 h, about 50% loss of activity) [Sun 2016]; 40 °C (3 h, about 50% loss of activity) [Sun 2016]
Cloning in Pseudomonas psychrotolerans: expression in Escherichia coli BL21 (DE3) [Sun 2015b]; overexpression in Escherichia coli BL21 (DE3) and formation ofd inclusion bodies that are active toward mandelonitrile and stable across a broad range of temperature and pH [Sun 2016]
Names used in Pseudomonas psychrotolerans: nitrilase PpL19 [Sun 2015b, Sun 2016]

Protein in Aspergillus niger: An16g00550 (A2R6M7), A9QXE0 [Petrickova 2012a]; An16g00550 (A2R6M7) [Petrickova 2012b]; studied in [Vesela 2015]
Natural substrates and products in Aspergillus niger: phenylacetonitrile + 2 H2O -> phenylacetate + NH3 [Petrickova 2012a]
Substrates and products in Aspergillus niger: 2-hydroxy-2-phenylacetonitrile + 2 H2O -> 2-hydroxy-2-phenylacetate + NH3 (i.e. (R,S)-mandelonitrile) [Petrickova 2012a]; phenylacetonitrile + 2 H2O -> phenylacetate + NH3 (preferred substrate) [Petrickova 2012a]; phenylpropionitrile + 2 H2O -> phenylpropionate + NH3 [Petrickova 2012a]; (R,S)-2-phenylpropionitrile + 2 H2O -> 2-phenylpropionic acid + NH3 (the enzyme produces (R)-2-phenylpropionic acid with an e.e.-value of 90% at 28% conversion) [Petrickova 2012b]; (R,S)-mandelonitrile + 3 H2O -> mandelic acid + mandelamide + NH3 (the enzyme produces almost no mandelamide at pH 5 (Fig. 1a), while the R-acid is formed with a high enantiomeric excess) [Petrickova 2012b]; (S)-mandelonitrile + 2 H2O -> (R)-mandelic acid + NH3 (the enzyme produces up to more than 70 g/l of (R)-mandelic acid (enantiomeric excess 94.5-95.6%) in batch or fed-batch mode. Its volumetric productivities are the highest in batch mode (571 g/l*d) and its catalyst productivities in fed-batch mode (39.9 g/g of dcw)) [Vesela 2015]
KM in Aspergillus niger: 0.8 mM for phenylpropionitrile (pH 8.0, 30°C, recombinant enzyme) [Petrickova 2012a]; 3.4 mM for phenylacetonitrile (pH 8.0, 30°C, recombinant enzyme) [Petrickova 2012a]; 11.4 mM for 2-hydroxy-2-phenylacetonitrile (pH 8.0, 30°C, recombinant enzyme) [Petrickova 2012a]
Variants in Aspergillus niger: H165N (the mutant exhibits a decreased activity for (R,S)-2-phenylpropionitrile compared to the wild type enzyme) [Petrickova 2012b]; W163A (the mutant exhibits a decreased activity for (R,S)-2-phenylpropionitrile compared to the wild type enzyme) [Petrickova 2012b]
pH optimum in Aspergillus niger: 7-9.5 [Petrickova 2012a]; 7 [Petrickova 2012b]
pH range in Aspergillus niger: 4.5 (about 45% activity at pH 4.5 compared to the pH optimum at 7.0) [Petrickova 2012b]; 5 (about 70% activity at pH 5.0 compared to the pH optimum at 7.0) [Petrickova 2012b]
Temperature optimum in Aspergillus niger: 38 °C [Petrickova 2012a]
pH stability in Aspergillus niger: 5.5 (purified recombinant enzyme, room temperature, 2 h, 10% activity remaining) [Petrickova 2012a]; 6.5 (purified recombinant enzyme, room temperature, 2 h, 50% activity remaining) [Petrickova 2012a]; 7-10 (purified recombinant enzyme, room temperature, 2 h, 90-100% activity remaining) [Petrickova 2012a]; 10.5 (purified recombinant enzyme, room temperature, 2 h, 20% activity remaining) [Petrickova 2012a]; 11 (purified recombinant enzyme, room temperature, 2 h, 50% activity remaining) [Petrickova 2012a]
Thermal stability in Aspergillus niger: 25-35 °C (purified recombinant enzyme, pH 8.0, 1 h, stable) [Petrickova 2012a]; 40 °C (purified recombinant enzyme, pH 8.0, 1 h, 60% activity remaining) [Petrickova 2012a]; 45 °C (purified recombinant enzyme, pH 8.0, 1 h, 20% activity remaining) [Petrickova 2012a]; 50-60 °C (purified recombinant enzyme, pH 8.0, 1 h, about 10% activity remaining) [Petrickova 2012a]
Cloning in Aspergillus niger: expression in Escherichia coli strain BL21-Gold (DE3) [Petrickova 2012a]; expressed in Escherichia coli JM109 cells [Petrickova 2012b]; expression ion Escherichia coli [Vesela 2015]
Purification in Aspergillus niger: recombinant enzyme 3fold from Escherichia coli strain BL21-Gold(DE3) to near homogeneity [Petrickova 2012a]
Application in Aspergillus niger: synthesis (the enzyme is promising for the enantioretentive transformation of (S)-mandelonitrile) [Vesela 2015]
Names used in Aspergillus niger: Arylacetonitrilase [Petrickova 2012b]; NIT [Petrickova 2012b]; NitAn [Vesela 2015]

Protein in Bradyrhizobium japonicum: studied in [Zhu 2008]
Substrates and products in Bradyrhizobium japonicum: 1,4-dicyanobutane + H2O -> adipic acid + NH3 (47% activity compared to phenylacetonitrile) [Zhu 2008]; 2-methylglutaronitrile + H2O -> ? + NH3 (63% activity compared to phenylacetonitrile) [Zhu 2008]; 2-phenylglycinonitrile + 2 H2O -> 2-phenylglycine + NH3 (3% activity compared to phenylacetonitrile) [Zhu 2008]; 2-trimethylsilyloxy-2-phenylacetonitrile + H2O -> 2-trimethylsilyloxy-2-phenylacetic acid + NH3 (4% activity compared to phenylacetonitrile) [Zhu 2008]; 3-aminopropionitrile + H2O -> 3-aminopropanoic acid + NH3 (7% activity compared to phenylacetonitrile) [Zhu 2008]; 3-hydroxypropionitrile + H2O -> 3-hydroxypropanoate + NH3 (1% activity compared to phenylacetonitrile) [Zhu 2008]; 3-indolylacetonitrile + H2O -> 3-indolylacetic acid + NH3 (2% activity compared to phenylacetonitrile) [Zhu 2008]; 4-chlorobutyronitrile + H2O -> 4-chlorobutyrate + NH3 (59% activity compared to phenylacetonitrile) [Zhu 2008]; 4-hydroxycinnamonitrile + H2O -> 4-hydroxycinnamic acid + NH3 (431% activity compared to phenylacetonitrile) [Zhu 2008]; 4-phenylbutyronitrile + H2O -> 4-phenylbutyrate + NH3 (86% activity compared to phenylacetonitrile) [Zhu 2008]; allyl cyanide + NH3 -> 3-butenoic acid + NH3 (11% activity compared to phenylacetonitrile) [Zhu 2008]; benzonitrile + H2O -> benzoic acid + NH3 (1% activity compared to phenylacetonitrile) [Zhu 2008]; crotononitrile + 2 H2O -> crotonic acid + NH3 (4% activity compared to phenylacetonitrile) [Zhu 2008]; heptanenitrile + H2O -> heptanoic acid + NH3 (107% activity compared to phenylacetonitrile) [Zhu 2008]; hexanenitrile + H2O -> hexanoic acid + NH3 (60% activity compared to phenylacetonitrile) [Zhu 2008]; mandelonitrile + 2 H2O -> mandelic acid + NH3 (4% activity compared to phenylacetonitrile) [Zhu 2008]; methylthioacetonitrile + H2O -> methylthioacetic acid + NH3 (72% activity compared to phenylacetonitrile) [Zhu 2008]; does not use 2-(N,N-dimethylamino)-2-phenylacetonitrile, 2-phenylpropionitrile, and 2-phenylbutyronitrile as substrate [Zhu 2008]; n-butyronitrile + H2O -> n-butyric acid + NH3 (15% activity compared to phenylacetonitrile) [Zhu 2008]; phenylacetonitrile + 2 H2O -> phenylacetic acid + NH3 (100% activity) [Zhu 2008]; valeronitrile + H2O -> valeric acid + NH3 (57% activity compared to phenylacetonitrile) [Zhu 2008]
KM in Bradyrhizobium japonicum: 4.36 mM for phenylacetonitrile [Zhu 2008]
kcat in Bradyrhizobium japonicum: 1.85 s-1 for phenylacetonitrile [Zhu 2008]
Subunits in Bradyrhizobium japonicum: homodecamer (10 * 34000, holoenzyme, light scattering analysis) [Zhu 2008]; homodecamer (10 * 34500, subunit, SDS-PAGE) [Zhu 2008]
Molecular weight in Bradyrhizobium japonicum: 34000 Da (10 * 34000, holoenzyme, light scattering analysis) [Zhu 2008]; 34500 Da (10 * 34500, subunit, SDS-PAGE) [Zhu 2008]; 340000 Da (holoenzyme, light scattering analysis) [Zhu 2008]
pH optimum in Bradyrhizobium japonicum: 7-8 [Zhu 2008]
pH range in Bradyrhizobium japonicum: 5-9 [Zhu 2008]
Temperature optimum in Bradyrhizobium japonicum: 45 °C [Zhu 2008]
Thermal stability in Bradyrhizobium japonicum: 50-70 °C (good thermal stability at 50°C, the enzyme completely loses its activity after heat-treatment at 70°C for 30 min) [Zhu 2008]
Cloning in Bradyrhizobium japonicum: expressed in Escherichia coli Rosetta2 (DE3) cells [Zhu 2008]
Purification in Bradyrhizobium japonicum: DEAE Sepharose Fast Flow column chromatography and Sephacryl S-300 gel filtration [Zhu 2008]
Names used in Bradyrhizobium japonicum: blr3397 [Zhu 2008]

References:
[Layh 1998] Layh, N.; Parratt, J.; Willetts, A. Characterization and partial purification of an enantioselective arylacetonitrilase from Pseudomonas fluorescens DSM 7155 (1998), J. Mol. Catal. B, 5, 467-474.
[Banerjee 2006] Banerjee, A.; Kaul, P.; Banerjee, U.C. Purification and characterization of an enantioselective arylacetonitrilase from Pseudomonas putida (2006), Arch. Microbiol., 184, 407-418.
[Kiziak 2005] Kiziak, C.; Conradt, D.; Stolz, A.; Mattes, R.; Klein, J. Nitrilase from Pseudomonas fluorescens EBC191: cloning and heterologous expression of the gene and biochemical characterization of the recombinant enzyme (2005), Microbiology, 151, 3639-3648.
[Rustler 2008a] Rustler, S.; Motejadded, H.; Altenbuchner, J.; Stolz, A. Simultaneous expression of an arylacetonitrilase from Pseudomonas fluorescens and a (S)-oxynitrilase from Manihot esculenta in Pichia pastoris for the synthesis of (S)-mandelic acid (2008), Appl. Microbiol. Biotechnol., 80, 87-97.
[Zhu 2008] Zhu, D.; Mukherjee, C.; Yang, Y.; Rios, B.E.; Gallagher, D.T.; Smith, N.N.; Biehl, E.R.; Hua, L. A new nitrilase from Bradyrhizobium japonicum USDA 110. Gene cloning, biochemical characterization and substrate specificity (2008), J. Biotechnol., 133, 327-333.
[Kiziak 2007] Kiziak, C.; Klein, J.; Stolz, A. Influence of different carboxy-terminal mutations on the substrate-, reaction- and enantiospecificity of the arylacetonitrilase from Pseudomonas fluorescens EBC191 (2007), Protein Eng. Des. Sel., 20, 385-396.
[Banerjee 2008] Banerjee, A.; Dubey, S.; Kaul, P.; Barse, B.; Piotrowski, M.; Banerjee, U.C. enantioselective nitrilase from Pseudomonas putida: cloning, heterologous expression, and bioreactor studies (2008), Mol. Biotechnol., 41, 35-41.
[Kiziak 2009] Kiziak, C.; Stolz, A. Identification of amino acid residues responsible for the enantioselectivity and amide formation capacity of the arylacetonitrilase from Pseudomonas fluorescens EBC191 (2009), Appl. Environ. Microbiol., 75, 5592-5599.
[Sosedov 2009] Sosedov, O.; Matzer, K.; Buerger, S.; Kiziak, C.; Baum, S.; Altenbuchner, J.; Chmura, A.; van Rantwijk, F.; Stolz, A. Synthesis of enantiomerically pure (S)-mandelic acid using anoxynitrilasenitrilase bienzymatic cascade: a nitrilase surprisingly shows nitrile hydratase activity (2009), Adv. Synth. Catal., 351, 1531 - 1538.
[Mateo 2006a] Mateo, C.; Fernandes, B.; van Rantwijk, F.; Stolz, A.; Sheldon, R.A. Stabilisation of oxygen-labile nitrilases via co-aggregation with poly(ethyleneimine) (2006), J. Mol. Catal. B, 38, 154-157.
[Baum 2012] Baum, S.; Williamson, D.S.; Sewell, T.; Stolz, A. Conversion of sterically demanding alpha,alpha-disubstituted phenylacetonitriles by the arylacetonitrilase from Pseudomonas fluorescens EBC191 (2012), Appl. Environ. Microbiol., 78, 48-57.
[Petrickova 2012a] Petrickova, A.; Vesela, A.B.; Kaplan, O.; Kubac, D.; Uhnakova, B.; Malandra, A.; Felsberg, J.; Rinagelova, A.; Weyrauch, P.; K?en, V.; Bezouska, K.; Martinkova, L. Purification and characterization of heterologously expressed nitrilases from filamentous fungi (2012), Appl. Microbiol. Biotechnol., 93, 1553-1561.
[Sosedov 2015] Sosedov, O.; Stolz, A. Improvement of the amides forming capacity of the arylacetonitrilase from Pseudomonas fluorescens EBC191 by site-directed mutagenesis (2015), Appl. Microbiol. Biotechnol., 99, 2623-2635.
[Sun 2015a] Sun, H.; Gao, W.; Fan, H.; Wang, H.; Wei, D. Cloning, purification and evaluation of the enzymatic properties of a novel arylacetonitrilase from Luminiphilus syltensis NOR5-1B: a potential biocatalyst for the synthesis of mandelic acid and its derivatives (2015), Biotechnol. Lett., 37, 1655-1661.
[Petrickova 2012b] Petrickova, A.; Sosedov, O.; Baum, S.; Stolz, A.; Martinkova, L. Influence of point mutations near the active site on the catalytic properties of fungal arylacetonitrilases from Aspergillus niger and Neurospora crassa (2012), J. Mol. Catal. B, 77, 74-80.
[Eppinger 2019] Eppinger, E.; Stolz, A. Conversion of phenylglycinonitrile by recombinant Escherichia coli cells synthesizing variants of the arylacetonitrilase from Pseudomonas fluorescens EBC191 (2019), Appl. Microbiol. Biotechnol., 103, 6737-6746 .
[Sun 2015b] Sun, H.; Wang, H.; Gao, W.; Chen, L.; Wu, K.; Wei, D. Directed evolution of nitrilase PpL19 from Pseudomonas psychrotolerans L19 and identification of enantiocomplementary mutants toward mandelonitrile (2015), Biochem. Biophys. Res. Commun., 468, 820-825 .
[Sun 2016] Sun, H.; Gao, W.; Wang, H.; Wei, D. Expression, characterization of a novel nitrilase PpL19 from Pseudomonas psychrotolerans with S-selectivity toward mandelonitrile present in active inclusion bodies (2016), Biotechnol. Lett., 38, 455-461 .
[Vesela 2015] Vesela, A.; Krenkova, A.; Martinkova, L. Exploring the potential of fungal arylacetonitrilases in mandelic acid synthesis (2015), Mol. Biotechnol., 57, 466-474 .
[Brunner 2018] Brunner, S.; Eppinger, E.; Fischer, S.; Groening, J.; Stolz, A. Conversion of aliphatic nitriles by the arylacetonitrilase from Pseudomonas fluorescens EBC191 (2018), World J. Microbiol. Biotechnol., 34, 91 .